Pathway figure: Redox interventions to increase exercise performance
Paper: Redox interventions to increase exercise performance. Michael B. Reid. J Physiol. 2016 Sep 15;594(18):5125-5133. PMC5023705, F3
Candidate Homo sapiens genes, from OCR of the figure and alias matching: NOS2, NOS1, NOS3, CYGB

Caption: Left to right: canonical pathway for enzymatic synthesis and redox degradation of nitric oxide (•NO) to nitrite (NO2−) and nitrate (NO3−). Right to left: proposed pathway for conversion of dietary NO3− to •NO. NOS, NO synthase; Hgb, haemoglobin; Mgb, myoglobin.
